MRX21 (SGD:S000006215)
Organism: Saccharomyces cerevisiae S288C
Type: Gene Ontology causal activity model

Annotated activities:
- MRX21 has 3'-phosphoadenosine 5'-phosphosulfate transmembrane transporter activity [direct assay: PMID 24296033]
- MRX21 has 5'-adenylyl sulfate transmembrane transporter activity [direct assay: PMID 24296033]
- MRX21 acts in 5'-adenylyl sulfate transmembrane transport [direct assay: PMID 24296033]
- MRX21 acts in 3'-phospho-5'-adenylyl sulfate transmembrane transport [direct assay: PMID 24296033]
Other statements:
- MRX21 (located in mitochondrial inner membrane) [match to sequence model: PMID 10930523]
- MRX21 (located in mitochondrion) [high throughput direct assay: PMID 16823961]